Curated model of A. baumannii ATCC 19606 (BioModels MODEL2406250008): Glyoxylate and dicarboxylate metabolism
Organism: Acinetobacter baumannii ATCC 19606 = CIP 70.34 = JCM 6841
18 reactions and 20 genes.

- L-Glutamate + Ammonia + ATP => L-Glutamine + ADP + Orthophosphate in the cytoplasm. L-Glutamate:ammonia ligase (ADP-forming) (EC 6.3.1.2), encoded by PROKKA_02198 or PROKKA_02507.
- Isocitrate => Succinate + Glyoxylate in the cytoplasm. isocitrate glyoxylate-lyase (succinate-forming) (EC 4.1.3.1), encoded by PROKKA_00270.
- Acetyl-CoA + Glyoxylate + H2O => (S)-Malate + CoA in the cytoplasm. acetyl-CoA:glyoxylate C-acetyltransferase (thioester-hydrolysing, carboxymethyl-forming) (EC 2.3.3.9), encoded by PROKKA_03077.
- (S)-Malate + NAD+ <=> NADH + Oxaloacetate + H+ in the cytoplasm. (S)-malate:NAD+ oxidoreductase (EC 1.1.1.37, 1.1.1.299), encoded by PROKKA_01623.
- 10-Formyltetrahydrofolate + H2O => Formate + Tetrahydrofolate in the cytoplasm. 10-Formyltetrahydrofolate amidohydrolase (EC 3.5.1.10), encoded by PROKKA_00676.
- Formate + NAD+ => CO2 + NADH + H+ in the cytoplasm. formate:NAD+ oxidoreductase (EC 1.2.1.2), encoded by PROKKA_01960.
- H2O + L-Formylkynurenine <=> Formate + L-Kynurenine in the cytoplasm. N-Formyl-L-kynurenine amidohydrolase (EC 3.5.1.9), encoded by PROKKA_02671.
- Tetrahydrofolate + L-Serine + H2O <=> Glycine + 5,10-Methylenetetrahydrofolate in the cytoplasm. 5,10-Methylenetetrahydrofolate:glycine hydroxymethyltransferase (EC 2.1.2.1), encoded by PROKKA_02319.
- NAD+ + Glycine + Tetrahydrofolate <=> NADH + CO2 + Ammonia + H+ + 5,10-Methylenetetrahydrofolate in the cytoplasm. glycine synthase (EC 1.4.4.2, 1.8.1.4, 2.1.2.10), encoded by PROKKA_03126.
- Glycolaldehyde + NAD+ + H2O => NADH + Glycolate in the cytoplasm. glycolaldehyde:NAD+ oxidoreductase (EC 1.2.1.21), no gene assigned.
- 2-Phosphoglycolate + H2O => Glycolate + Orthophosphate in the cytoplasm. 2-Phosphoglycolate phosphohydrolase (EC 3.1.3.18), encoded by PROKKA_00853 or PROKKA_00373 or PROKKA_01295 or PROKKA_00726 or PROKKA_01117.
- Hydroxypyruvate <=> 2-Hydroxy-3-oxopropanoate in the cytoplasm. hydroxypyruvate aldose-ketose-isomerase (EC 5.3.1.22), encoded by PROKKA_00570.
- 2-Hydroxy-3-oxopropanoate + NADH + H+ => D-Glycerate + NAD+ in the cytoplasm. (R)-Glycerate:NAD+ oxidoreductase (EC 1.1.1.60), encoded by PROKKA_02839.
- D-Glycerate + ATP => 3-Phospho-D-glycerate + ADP in the cytoplasm. ATP:(R)-glycerate 3-phosphotransferase (EC 2.7.1.31), encoded by PROKKA_01959.
- 2-Hydroxy-3-oxopropanoate + NADPH + H+ => D-Glycerate + NADP+ in the cytoplasm. (R)-Glycerate:NADP+ oxidoreductase (EC 1.1.1.60), encoded by PROKKA_02839.
- ATP + Propanoyl-CoA + HCO3- => ADP + Orthophosphate + (S)-Methylmalonyl-CoA in the cytoplasm. Propanoyl-CoA:carbon-dioxide ligase (ADP-forming) (EC 6.4.1.3), encoded by PROKKA_01636.
- meso-Tartaric acid + NAD+ <=> 2-Hydroxy-3-oxosuccinate + NADH + H+ in the cytoplasm. meso-tartaric acid:NAD+ oxidoreductase (EC 1.1.1.93), encoded by PROKKA_00079.
- (R,R)-Tartaric acid + NAD+ <=> 2-Hydroxy-3-oxosuccinate + NADH + H+ in the cytoplasm. tartrate dehydrogenase/decarboxylase  OR D- malate dehydrogenase [decarboxylating] (EC 1.1.1.93), encoded by PROKKA_00079.

Genes: PROKKA_02198, PROKKA_02507, PROKKA_01623, PROKKA_03077, PROKKA_00270, PROKKA_01960, PROKKA_00676, PROKKA_02319, PROKKA_03126, PROKKA_00853, PROKKA_00373, PROKKA_01295, PROKKA_00726, PROKKA_01117, PROKKA_00570, PROKKA_01959, PROKKA_02839, PROKKA_01636, PROKKA_02671, PROKKA_00079